MNXR181619: alcohol dehydrogenase [NAD(P)+]

Reaction: NADH + dehydroabietadienal = isopimara-7,15-dienol + NAD(+)
Not balanced or not checked.
Compounds:
- NADH (MNXM10; chebi:57945), C21H27N7O14P2, charge -2, SMILES NC(=O)C1=CN([C@@H]2O[C@H](COP(=O)([O-])OP(=O)([O-])OC[C@H]3O[C@@H](N4C=NC5=C4N=CN=C5N)[C@H](O)[C@@H]3O)[C@@H](O)[C@H]2O)C=CC1
- dehydroabietadienal (MNXM734770; metacycM:CPD-8724), C20H28O, charge 0, SMILES CC(C)C1=CC=C2C(=C1)CCC1[C@](C)(C=O)CCC[C@]21C
- isopimara-7,15-dienol (MNXM738434; chebi:52484), C20H32O, charge 0, SMILES C=C[C@@]1(C)CC[C@H]2C(=CC[C@H]3[C@](C)(CO)CCC[C@]23C)C1
- NAD(+) (MNXM8; chebi:57540), C21H26N7O14P2, charge -1, SMILES NC(=O)C1=CC=C[N+]([C@@H]2O[C@H](COP(=O)([O-])OP(=O)([O-])OC[C@H]3O[C@@H](N4C=NC5=C4N=CN=C5N)[C@H](O)[C@@H]3O)[C@@H](O)[C@H]2O)=C1
EC numbers: 1.1.1.71 (alcohol dehydrogenase [NAD(P)(+)])

The same reaction in each source database:
- ModelSEED rxn36293 (alcohol dehydrogenase [NAD(P)+]; ALCOHOL-DEHYDROGENASE-NADP+-RXN.c.metaexp.CPD-8724_CPD-8726_NAD_NADH; alcohol dehydrogenase [NAD(P)]; alcohol:NAD(P)+ oxidoreductase; aldehyde reductase (NADPH/NADH); retinal reductase): NAD + Isopimaradienol = NADH + 3 H+ + dehydroabietadienal
